Organism: Homo sapiens
Source: PanglaoDB, cell type

Members (3):
1. ETV2, TAL1, TBXT

Category: Hemangioblasts